Reactions and enzymes of one metabolic pathway
- spontaneous reaction (EC 0.0.0.0): 7-dehydrocholesterol = previtamin D3
   note: natural substrates
   ids: BRENDA BR52876
- spontaneous reaction (EC 0.0.0.0): previtamin D3 = Cholecalciferol
   note: natural substrates
   ids: BRENDA BR52875
- vitamin D 25-hydroxylase (EC 1.14.14.24) [Homo sapiens CYP2R1; Mus musculus Cyp2r1]; cholestanetriol 26-monooxygenase (EC 1.14.15.15) [Homo sapiens CYP27A1; Mus musculus Cyp27a1]; calcidiol 1-monooxygenase (EC 1.14.15.18) [Homo sapiens CYP27B1; Mus musculus Cyp27b1]: cholecalciferol + NADPH + O2 = 25-hydroxyvitamin D3 + NADP+ + H2O
   note: natural substrates
   ids: SABIO-RK 12139; BRENDA BS402537
Gene names in square brackets are Swiss-Prot proteins with that EC number.

Pathway: vitamin D3 metabolism (BRENDA pathway; reactions matched in BKMS-react)